Published model iRS1563: Lysine degradation
Organism: Zea mays
10 reactions and 17 genes.
The model file names no subsystems; reactions are grouped by the subsystem or pathway that their identifiers have in BiGG, VMH, KEGG or MetaCyc, so a group may be only a fragment of its pathway.

1. Butanoyl-CoA:(acceptor) 2,3-oxidoreductase; Butanoyl-CoA:NAD+ trans-2-oxidoreductase
   NAD+ + Butanoyl-CoA <-> NADH + H+ + Crotonoyl-CoA  (cytoplasm)
   Genes: LOC100272666 [GRMZM2G012391]

2. 2-Oxoadipate:lipoamde 2-oxidoreductase(decarboxylating and acceptor-succinylating)
   H+ + 2-Oxoadipate + Enzyme N6-(lipoyl)lysine -> CO2 + [Dihydrolipoyllysine-residue succinyltransferase]  (cytoplasm)
   Genes: LOC103643901 [GRMZM2G155323]

3. Glutaryl-CoA:dihydrolipoamide S-succinyltransferase
   Glutaryl-CoA + Enzyme N6-(dihydrolipoyl)lysine <-> CoA + [Dihydrolipoyllysine-residue succinyltransferase]  (cytoplasm)
   Genes: LOC100191875 [GRMZM2G112728] or LOC100285808 [GRMZM2G097283] or LOC100191875 [GRMZM2G112728] or LOC100192579 [GRMZM2G033219] or LOC100274057 [GRMZM2G178859]

4. L-Pipecolate:oxygen 1,6-oxidoreductase
   Oxygen + L-Pipecolate <-> H2O2 + H+ + (S)-2,3,4,5-Tetrahydropyridine-2-carboxylate  (cytoplasm)
   Genes: LOC732800 [GRMZM2G165390]

5. N6-(L-1,3-Dicarboxypropyl)-L-lysine:NAD+ oxidoreductase; N6-(L-1,3-Dicarboxypropyl)-L-lysine:NAD+ oxidoreductase (L-glutamate-forming)
   H2O + NAD+ + N6-(L-1,3-Dicarboxypropyl)-L-lysine <-> NADH + L-Glutamate + H+ + L-2-Aminoadipate 6-semialdehyde  (cytoplasm)
   Genes: LOC542558 [GRMZM2G168143] or LOC542713 [GRMZM2G058760] or LOC542713 [GRMZM2G058760] or LOC541626 [GRMZM2G059083]

6. L-2-Aminoadipate-6-semialdehyde:NAD+ 6-oxidoreductase
   H2O + NAD+ + L-2-Aminoadipate 6-semialdehyde <-> NADH + 2 H+ + L-2-Aminoadipate  (cytoplasm)
   Genes: (LOC100285945 [GRMZM2G132903] and LOC100285945 [GRMZM2G132903]) or LOC100283153 [GRMZM2G033491] or LOC100284299 [GRMZM2G094655]

7. 5,10-Methylenetetrahydrofolate:glycine hydroxymethyltransferase
   Glycine + 4-Trimethylammoniobutanal -> 3-Hydroxy-N6,N6,N6-trimethyl-L-lysine  (cytoplasm)
   Genes: GRMZM2G034143

8. rxn02605
   Cadaverine <-> Piperideine  (cytoplasm)
   Genes: LOC100273486 [GRMZM2G344476]

9. rxn11598
   H2O + Protein N6,N6,N6-trimethyl-L-lysine -> Protein + N6,N6,N6-Trimethyl-L-lysine  (cytoplasm)
   Genes: LOC103654297 [GRMZM2G103281]

10. S-Adenosyl-L-methionine:cytochrome-c-L-lysine N6-methyltransferase
   S-Adenosyl-L-methionine + Protein N6,N6-dimethyl-L-lysine <-> S-Adenosyl-L-homocysteine + Protein N6,N6,N6-trimethyl-L-lysine  (mitochondrion)
   Genes: LOC100280714 [GRMZM2G022563]

Genes: LOC100272666, LOC103643901, LOC732800, LOC542558, LOC542713, LOC541626, LOC100191875, LOC100285808, LOC100192579, LOC100274057, LOC100285945, LOC100283153, LOC100284299, GRMZM2G034143, LOC100273486, LOC103654297, LOC100280714